Reaction: Unknown + H2O2 = O2 + L-methionine
Not balanced or not checked.
Compounds:
- Unknown (MNXM1104963; sabiorkM:7)
- H2O2 (MNXM732620; chebi:16240), H2O2, charge 0, SMILES [H]OO[H]
- O2 (MNXM735438; chebi:15379), O2, charge 0, SMILES O=O
- L-methionine (MNXM738804; chebi:57844), C5H11NO2S, charge 0, SMILES CSCC[C@H]([NH3+])C(=O)[O-]

The same reaction in each source database:
- SABIO-RK: O2 + Methionine = Unknown + H2O2

Names: (S)-2-hydroxy-acid oxidase
EC numbers: 1.1.3.15 ((S)-2-hydroxy-acid oxidase)
Source identifiers: SABIO-RK 8050
MetaNetX MNXR133654
